G-protein activation

Organism: Homo sapiens
Source: Reactome R-HSA-202040

Receptor activated heterotrimeric G proteins consist of the Galpha and the tightly associated Gbeta-gamma subunits. When a ligand binds to a G protein-coupled receptor, it stabilises a conformation with an high affinity for the G-protein bound to GDP. GDP is then exchanged for GTP on the Galpha subunit. This exchange triggers the dissociation of the Galpha subunit from the Gbeta-gamma dimer and the receptor. Galpha-GTP and Gbeta-gamma, can then modulate different signalling cascades and effector proteins, while the receptor is able to activate another G protein, resulting in an amplification cascade. The Galpha subunit will eventually hydrolyze the attached GTP to GDP by its inherent enzymatic activity, allowing it to reassociate with Gbeta-gamma and start a new cycle.
References, PMID: 9218123, 15294442, 12184727

Part of: Opioid Signalling

Steps in order, forming a cycle whose starting point here is arbitrary:

(1) G-protein beta-gamma subunits rebind the alpha-GDP subunit
Equation: G-protein alpha:GDP + G-protein beta-gamma complex => G protein-GDP complex
Location: plasma membrane
Gbetagamma rebinds Galpha-olfactory:GDP, stopping its activity
Where:
  G-protein alpha:GDP = complex of G-protein alpha (q/11/14/15), GDP
  G-protein alpha (q/11/14/15) = any of GNA11, GNA14, GNA15, GNAQ
  G-protein beta-gamma complex = complex of G-protein gamma subunit, GNB
  G-protein gamma subunit = any of GNG2, GNG3, GNG4, GNG5, GNG7, GNG8, GNGT2, GNG10, GNG11, GNG12, GNG13, GNGT1
  GNB = any of GNB1, GNB2, GNB3, GNB4, GNB5
  G protein-GDP complex = complex of G-protein alpha:GDP, G-protein beta-gamma complex
References, PMID: 8521505
Follows, from another pathway: PDCL promotes formation of G-beta:G-gamma heterodimers (in Cooperation of PDCL (PhLP1) and TRiC/CCT in G-protein beta folding)
Followed by: step 2

(2) The high affinity receptor complex binds to G-protein
Equation: Opioid:MOR + G protein-GDP complex => Opioid:MOR:G protein-GDP complex
Location: plasma membrane
Catalysed by: Opioid:MOR, G protein-coupled receptor activity
The high affinity complex beta-endorphin:mu opioid receptor binds to the heterotrimeric G-protein. This binding stabilises a conformation of the G-protein alpha i subunit presenting a low affinity for GDP, but a high affinity for GTP
Where:
  Opioid:MOR = complex of OPRM1, Opioid peptide
  Opioid peptide = any of POMC(237-267), PDYN(226-230), POMC(237-241)
  Opioid:MOR:G protein-GDP complex = complex of Opioid:MOR, G protein-GDP complex
References, PMID: 16415903, 9544801, 10215864, 11786497
Follows, from another pathway: Opioid binds MOR (in Opioid Signalling)
Followed by: step 3

(3) The receptor:G-protein complex releases GDP
Equation: Opioid:MOR:G protein-GDP complex [plasma membrane] => Opioid:MOR:G-protein complex [plasma membrane] + GDP [cytosol]
G proteins are inactive in the GDP-bound state. The ternary complex neurotransmitter:receptor:G-protein releases GDP.
Where:
  Opioid:MOR:G-protein complex = complex of Opioid:MOR, Heterotrimeric G-protein
  Heterotrimeric G-protein = complex of G-protein alpha (q/11/14/15), G-protein gamma subunit, G-protein beta subunit
  G-protein beta subunit = any of GNB1, GNB3, GNB4, GNB2, GNB5
References, PMID: 16892066
Followed by: step 4

(4) The receptor:G-protein complex binds GTP
Equation: GTP [cytosol] + Opioid:MOR:G-protein complex [plasma membrane] => Opioid:MOR:G protein-GTP complex [plasma membrane]
Catalysed by: G-protein alpha (q/11/14/15) [plasma membrane], GTP binding
The ternary complex neurotransmitter:receptor:G-protein binds GTP, resulting in activation of G protein.
Where:
  Opioid:MOR:G protein-GTP complex = complex of Opioid:MOR, G protein-GTP
  G protein-GTP = complex of G protein alpha:GTP complex, G-protein beta-gamma complex
  G protein alpha:GTP complex = complex of GTP, G-protein alpha (q/11/14/15)
References, PMID: 16892066
Followed by: step 5

(5) The receptor:G-protein complex dissociates
Equation: Opioid:MOR:G protein-GTP complex => G protein alpha:GTP complex + Opioid:MOR + G-protein beta-gamma complex
Location: plasma membrane
The ternary complex neurotransmitter:receptor:G-protein dissociates. Both the alpha-i subunit and beta:gamma complex become active, by conformational transition and surface exposure, and both are free to activate downstream effectors.
References, PMID: 8208289
Followed by: step 6

(6) G-protein alpha subunit is inactivated
Equation: GDP [cytosol] + G protein alpha:GTP complex [plasma membrane] => G-protein alpha:GDP [plasma membrane] + GTP [cytosol]
Catalysed by: G-protein alpha (q/11/14/15) [plasma membrane], GTPase activity (EC 3.6.5.-)
Slow intrisinc GTPase activity results in an inactivation of the alpha-i subunit by hydrolyzing GTP to GDP.
References, PMID: 8073283, 7937899
Followed by: step 1

Genes (24): GNA11, GNA14, GNA15, GNAQ, GNB1, GNB2, GNB3, GNB4, GNB5, GNG10, GNG11, GNG12, GNG13, GNG2, GNG3, GNG4, GNG5, GNG7, GNG8, GNGT1, GNGT2, OPRM1, PDYN, POMC